2,3-Dihydroxyphenylpropanoate (cpd02501) in ModelSEED biochemistry

formula C9H9O4, charge -1, mass 181.0; SMILES O=C([O-])CCc1cccc(O)c1O; InChIKey QZDSXQJWBGMRLU-UHFFFAOYSA-M

Synonyms: 2,3-DHP; 3-(2,3-Dihydroxyphenyl)propanoate; 3-(2,3-dihydroxyphenyl)propanoate; 3-(2,3-dihydroxyphenyl)propionate; 3-(2,3-dihydroxyphenyl)propionic acid; 3-(2,3-hihydroxyphenyl)propanoate; 3-carboxyethylcatechol

KEGG C04044; MetaCyc 2-3-DIHYDROXYPHENYL-PROPIONATE; ChEBI 46951; BiGG dhpppn

Formed in:
- NADH + O2 + H+ + Melilotate => H2O + NAD + 2,3-Dihydroxyphenylpropanoate (rxn02416, EC 1.14.13.4)
- NAD + cis-3-(3-carboxyethyl)-3,5-cyclohexadiene-1,2-diol => NADH + H+ + 2,3-Dihydroxyphenylpropanoate (rxn04599, EC 1.3.1.87)
- NADH + O2 + H+ + Dihydro-3-coumaric acid => H2O + NAD + 2,3-Dihydroxyphenylpropanoate (rxn04601, EC 1.14.13.127)
- 2 NADH + L-Dopa => 2 NAD + NH3 + 2,3-Dihydroxyphenylpropanoate (rxn18961, EC 4.3.1.22)
Consumed in:
- O2 + 2,3-Dihydroxyphenylpropanoate => H+ + 2-Hydroxy-6-oxonona-2,4-diene-1,9-dioate (rxn03038, EC 1.13.11.16)